MNXR204518: reaction in the MetaNetX namespace

Reaction: thiosulfate + Reduced thioredoxin + O-acetyl-L-serine = Oxidized thioredoxin + acetate + sulfite + L-cysteine
Not balanced or not checked.
Compounds:
- thiosulfate (MNXM1094289; chebi:33542), HO3S2, charge -1, SMILES [H]SS(=O)(=O)[O-]
- Reduced thioredoxin (MNXM1564115; vmhM:trdrd), C10H14N4O4S2*4, charge 0, SMILES [*]N[C@@H](CS)C(=O)N[C@@H]([*])C(=O)N[C@@H]([*])C(=O)N[C@@H](CS)C([*])=O
- O-acetyl-L-serine (MNXM418; chebi:58340), C5H9NO4, charge 0, SMILES CC(=O)OC[C@H]([NH3+])C(=O)[O-]
- Oxidized thioredoxin (MNXM1564114; vmhM:trdox), C6H8N2O2S2*4, charge 0, SMILES [*]N[C@@H](CSSC[C@H](N[*])C([*])=O)C([*])=O
- acetate (MNXM26; chebi:30089), C2H3O2, charge -1, SMILES CC(=O)[O-]
- sulfite (MNXM726339; chebi:17359), O3S, charge -2, SMILES O=S([O-])[O-]
- L-cysteine (MNXM738068; chebi:35235), C3H7NO2S, charge 0, SMILES [NH3+][C@@H](CS)C(=O)[O-]

The same reaction in each source database:
- VMH CYSS3r: Reduced thioredoxin + thiosulfate(2-) + O-Acetyl-L-serine => h + Acetate + L-cysteine + Oxidized thioredoxin + Sulfite
